lysophosphatidylethanolamine
Cavia porcellus, Comparative Toxicogenomics Database, MeSH C008301

Effects on cell and tissue processes:
- [Sarin results in decreased phospholipid homeostasis] which results in increased abundance of lysophosphatidylethanolamine, in Hippocampus (PMID 33253782)
